Organism: Homo sapiens

Regulation collected from pathway and interaction resources:
1. Signalling regulators without a cited paper, each activates [this gene product]: EIF5B, EIF6 [Wang]
2. E2F4 (Transcription factor E2F4) regulates transcription of [this gene product] [HTRIdb; PMID 17531812]
3. FOXP3 (Forkhead box protein P3) regulates transcription of [this gene product] [HTRIdb; PMID 20554955]
4. MYC (Myc proto-oncogene protein) induces transcription of [this gene product] [TFactS; PMID 11085504]
5. STAT6 (Signal transducer and activator of transcription 6) regulates transcription of [this gene product] [PAZAR; PMID 21828071]
6. Binding partners, no direction known: APP [HINT, InnateDB; PMID 21244100, 21832049]; CSNK2B [HINT, HPRD; PMID 11710515, 9299532]; IKBKG [InnateDB, Lit-BM-17; PMID 20098747]; RPS14 [HINT, Wang; PMID 28723557]

Intercellular roles and location: intracellular

Target: RPL41
Identifier: P62945
Protein name: Small ribosomal subunit protein eS32